Curated chemical-gene interactions, Comparative Toxicogenomics Database
Organism: Azumapecten farreri

The compound affects the expression of mRNA:
- ER (PMID 22507668)

Compound: Benzo(a)pyrene (MeSH D001564)
